IL-1_signaling(through_IKK-NFkB_cascade)(canonical) ( IL-1 signaling pathway (through NF-kappaB) )

Organism: Homo sapiens
Source: INOH (Pathway Commons 12) IEV_0000063

PMID: 12893815, 12217523, 12360211, 12620219, 12464174

Contains the pathways:
- NF-kB signaling ( IL-1 signaling pathway (through NF-kappaB) )
- regulation of target gene expression by NF-kB ( IL-1 signaling pathway (through NF-kappaB) )

Steps in order:

Step 1. Binding
Reaction: IL-1 [extrinsic component of external side of plasma membrane] + IL-1R (IL-1RI:IL-1RAcP) [integral component of plasma membrane] => IL-1:IL-1R [plasma membrane]
Where:
  IL-1: any of IL1A, IL1B
  IL-1R (IL-1RI:IL-1RAcP) = complex of IL-1RI, IL-1R AcP
  IL-1RI: any of IL1R1
  IL-1R AcP: any of IL1RAP
  IL-1:IL-1R = complex of IL-1, IL-1R (IL-1RI:IL-1RAcP)
PMID: 10854325
Next: step 4, step 2

Step 2. Binding
Reaction: IL-1:IL-1R [plasma membrane] + MyD88 [cytosol] + TLR4 [integral component of plasma membrane] => IL-1:IL-1R (IL-1RI:IL-1RAcP):MyD88 {form 4} [plasma membrane] + TLR4:MyD88 [plasma membrane]
Where:
  MyD88: any of MYD88
  TLR4: any of TLR4
  IL-1:IL-1R (IL-1RI:IL-1RAcP):MyD88 {form 4} = complex of IL-1:IL-1R, MyD88 dimer
  MyD88 dimer = complex of MyD88, MyD88
  TLR4:MyD88 = complex of MyD88 dimer, TLR4
PMID: 12217523, 12893815, 12620219, 12360211, 10854325
Next: step 3

Step 3. Binding
Reaction: IRAK-4 [cytosol] + IL-1:IL-1R (IL-1RI:IL-1RAcP):MyD88 {form 4} [plasma membrane] + TLR4:MyD88 [plasma membrane] => TLR4:MyD88:IRAK-4 [plasma membrane] + IL-1:IL-1R (IL-1RI:IL-1RAcP):MyD88 {form 3} [plasma membrane]
Where:
  IRAK-4: any of IRAK4
  TLR4:MyD88:IRAK-4 = complex of TLR4, MyD88 dimer, IRAK-4
  IL-1:IL-1R (IL-1RI:IL-1RAcP):MyD88 {form 3} = complex of MyD88 dimer, IRAK-4, IL-1:IL-1R
PMID: 12217523, 12893815, 12620219
Next: step 5

Step 4. Binding
Reaction: TLR4 [integral component of plasma membrane] + Tollip:IRAK-1 [cytosol] + IL-1:IL-1R [plasma membrane] => IL-1:IL-1R (IL-1RI:IL-1RAcP):Tollip:IRAK-1 [plasma membrane] + TLR4:Tollip:IRAK-1 [plasma membrane]
Where:
  Tollip:IRAK-1 = complex of IRAK-1, Tollip
  IRAK-1: any of IRAK1
  Tollip: any of TOLLIP
  IL-1:IL-1R (IL-1RI:IL-1RAcP):Tollip:IRAK-1 = complex of IRAK-1, Tollip, IL-1:IL-1R
  TLR4:Tollip:IRAK-1 = complex of IRAK-1, TLR4, Tollip
PMID: 12217523, 10854325, 12893815, 12620219
Next: step 5

Step 5. Binding
Reaction: TLR4:Tollip:IRAK-1 + IL-1:IL-1R (IL-1RI:IL-1RAcP):MyD88 {form 3} + IL-1:IL-1R (IL-1RI:IL-1RAcP):Tollip:IRAK-1 + TLR4:MyD88:IRAK-4 => TLR4:MyD88:IRAK-4:IRAK-1:Tollip + IL-1:IL-1R (IL-1RI:IL-1RAcP):MyD88:IRAK-4:IRAK-1:Tollip {form 1}
Takes place in: plasma membrane
Where:
  TLR4:MyD88:IRAK-4:IRAK-1:Tollip = complex of TLR4, IRAK-4, IRAK-1, Tollip, MyD88 dimer
  IL-1:IL-1R (IL-1RI:IL-1RAcP):MyD88:IRAK-4:IRAK-1:Tollip {form 1} = complex of MyD88 dimer, IL-1:IL-1R, IRAK-1, IRAK-4, Tollip
PMID: 12217523, 12893815, 12620219
Next: step 6

Step 6. Phosphorylation reaction
Reaction: IRAK-1 => IRAK-1_p {phosphorylated}
Takes place in: extrinsic component of cytoplasmic side of plasma membrane
Enzyme or catalyst: IRAK-4
Where:
  IRAK-1_p: any of IRAK1
PMID: 12217523, 12893815, 12620219
Next: step 7

Step 7. Binding
Reaction: TRAF6 [cytosol] + TLR4:MyD88:IRAK-4:IRAK-1_p:Tollip [plasma membrane] + IL-1:IL-1R (IL-1RI:IL-1RAcP):MyD88:IRAK-4:IRAK-1_p:Tollip {form 1} [plasma membrane] + TRAF6 [cytosol] => IL-1:IL-1R (IL-1RI:IL-1RAcP):MyD88:IRAK-4:IRAK-1_p:Tollip:TRAF6 [plasma membrane] + TLR4:MyD88:IRAK-4:IRAK-1_p:Tollip:TRAF6 [plasma membrane]
Where:
  TRAF6: any of TRAF6
  TLR4:MyD88:IRAK-4:IRAK-1_p:Tollip = complex of TLR4, IRAK-1_p {phosphorylated}, MyD88 dimer, IRAK-4, Tollip
  IL-1:IL-1R (IL-1RI:IL-1RAcP):MyD88:IRAK-4:IRAK-1_p:Tollip {form 1} = complex of IRAK-4, IL-1:IL-1R, IRAK-1_p {phosphorylated}, Tollip, MyD88 dimer
  IL-1:IL-1R (IL-1RI:IL-1RAcP):MyD88:IRAK-4:IRAK-1_p:Tollip:TRAF6 = complex of MyD88 dimer, TRAF6, Tollip, IRAK-1_p {phosphorylated}, IRAK-4, IL-1:IL-1R
  TLR4:MyD88:IRAK-4:IRAK-1_p:Tollip:TRAF6 = complex of TRAF6, MyD88 dimer, TLR4, Tollip, IRAK-1_p {phosphorylated}, IRAK-4
PMID: 12242293, 14665666, 12620219, 12893815
Next: step 8

Step 8. Dissociation
Reaction: IL-1:IL-1R (IL-1RI:IL-1RAcP):MyD88:IRAK-4:IRAK-1_p:Tollip:TRAF6 [plasma membrane] => IL-1:IL-1R (IL-1RI:IL-1RAcP):MyD88:IRAK-4:Tollip [plasma membrane] + TRAF6:IRAK-1_p {form 1} [extrinsic component of cytoplasmic side of plasma membrane]
Where:
  IL-1:IL-1R (IL-1RI:IL-1RAcP):MyD88:IRAK-4:Tollip = complex of MyD88 dimer, IRAK-4, IL-1:IL-1R, Tollip
  TRAF6:IRAK-1_p {form 1} = complex of TRAF6, IRAK-1_p {phosphorylated}
PMID: 12242293, 12620219, 12893815
Next: step 9

Step 9. Binding
Reaction: TAK1:TAB1:TAB2 complex + TRAF6:IRAK-1_p {form 1} => TRAF6:IRAK-1_p:TAK1:TAB1:TAB2 complex {form 1}
Takes place in: extrinsic component of cytoplasmic side of plasma membrane
Where:
  TAK1:TAB1:TAB2 complex = complex of TAB2, TAB1, TAK1
  TAB2: any of TAB2
  TAB1: any of TAB1
  TAK1: family of Homo sapiens MAP3K7; Caenorhabditis elegans mom-4
  TRAF6:IRAK-1_p:TAK1:TAB1:TAB2 complex {form 1} = complex of TRAF6, TAK1, IRAK-1_p {phosphorylated}, TAB2, TAB1
PMID: 12242293, 12620219, 12893815
Next: step 10

Step 10. Phosphorylation reaction
Reaction: TAK1 + TAB2 => TAK1_p {phosphorylated} + TAB2_p {phosphorylated}
Takes place in: extrinsic component of cytoplasmic side of plasma membrane
Where:
  TAK1_p: family of Homo sapiens MAP3K7; Caenorhabditis elegans mom-4
  TAB2_p: any of TAB2
PMID: 12242293, 12893815, 12620219
Next: step 11

Step 11. Dissociation
Reaction: TRAF6:IRAK-1_p:TAK1:TAB1:TAB2 complex {form 2} => TRAF6:TAK1:TAB1:TAB2 complex + IRAK-1_p {phosphorylated}
Takes place in: extrinsic component of cytoplasmic side of plasma membrane
Where:
  TRAF6:IRAK-1_p:TAK1:TAB1:TAB2 complex {form 2} = complex of TAB1, IRAK-1_p {phosphorylated}, TAB2_p {phosphorylated}, TAK1_p {phosphorylated}, TRAF6
  TRAF6:TAK1:TAB1:TAB2 complex = complex of TAK1_p {phosphorylated}, TAB2_p {phosphorylated}, TAB1, TRAF6
PMID: 12893815, 12242293, 12620219
Next: step 16, step 12

Step 12. Translocation
Reaction: TRAF6:TAK1:TAB1:TAB2 complex [extrinsic component of cytoplasmic side of plasma membrane] => TRAF6:TAK1:TAB1:TAB2 complex [cytosol]
PMID: 12242293, 12893815, 12620219
Next: step 13

Step 13. Binding
Reaction: E2 Ubiquitin ligase (Ubc13:Uev1A) + TRAF6:TAK1:TAB1:TAB2 complex => TRAF6:TAK1:TAB1:TAB2 :E2 Ubiquitin ligase (Ubc13:Uev1A) {form 1}
Takes place in: cytosol
Where:
  E2 Ubiquitin ligase (Ubc13:Uev1A) = complex of Ubc13, Uev1A
  Ubc13: any of UBE2N
  Uev1A: any of UBE2V1
  TRAF6:TAK1:TAB1:TAB2 :E2 Ubiquitin ligase (Ubc13:Uev1A) {form 1} = complex of TRAF6:E2 Ubiquitin ligase (Ubc13:Uev1A) {form 2}, TAK1_p {phosphorylated}, TAB1, TRAF6:E2 Ubiquitin ligase (Ubc13:Uev1A) {form 2}, TAB2_p {phosphorylated}
  TRAF6:E2 Ubiquitin ligase (Ubc13:Uev1A) {form 2} = complex of TRAF6, Ubc13, Uev1A
PMID: 12217523, 12620219, 12893815
Next: step 14

Step 14. Ubiquitination reaction
Reaction: TRAF6 => TRAF6_Ub {ubiquitinated}
Takes place in: cytosol
Enzyme or catalyst: TRAF6:E2 Ubiquitin ligase (Ubc13:Uev1A) {form 2}
Where:
  TRAF6_Ub: any of TRAF6
PMID: 11460167, 12217523, 12893815, 12620219
Next: step 15

Step 15. Molecular interaction
Reaction: TAK1_p {phosphorylated} + TAK1_p {phosphorylated} => TAK1_p_act {phosphorylated} + TAK1_p_act {phosphorylated}
Takes place in: cytosol
Regulated by: TRAF6_Ub {ubiquitinated}
Where:
  TAK1_p_act: family of Homo sapiens MAP3K7; Caenorhabditis elegans mom-4
PMID: 12217523, 11460167, 12620219, 12893815

Step 16. Ubiquitination reaction
Reaction: IRAK-1_p {phosphorylated} => IRAK-1_p_ub {ubiquitinated, phosphorylated}
Takes place in: extrinsic component of cytoplasmic side of plasma membrane
Where:
  IRAK-1_p_ub: any of IRAK1
PMID: 10373513, 12893815, 12620219
Next: step 17

Step 17. Proteasome degradation
Reaction: IRAK-1_p_ub {ubiquitinated, phosphorylated} => (degraded)
Takes place in: extrinsic component of cytoplasmic side of plasma membrane
Enzyme or catalyst: 26S proteasome
PMID: 12893815, 9261174, 12620219

Participating genes (sub-pathways included) (31): BTRC, CHUK, CUL1, IGS_0000010, IGS_0000011, IGS_0000037, IKBKB, IKBKG, IL1A, IL1B, IL1R1, IL1RAP, IMR_0100839, IRAK1, IRAK4, JUN, MAP3K7, MYD88, NFKB1, NFKBIA, NFKBIB, NFKBIE, RELA, SKP1, TAB1, TAB2, TLR4, TOLLIP, TRAF6, UBE2N, UBE2V1
Caenorhabditis elegans genes: mom-4
Drosophila melanogaster genes: Cul1, Roc1a, SkpA, slmb